Reaction: H2O + N-Acetyl-O-acetyl-3-nitro-L-tyrosine methyl ester <-> Methanol + N-Acetyl-O-acetyl-3-nitro-L-tyrosine (SABIO-RK)

Bacillus amyloliquefaciens: subtilisin (EC 3.4.21.62).
  N-Acetyl-O-acetyl-3-nitro-L-tyrosine methyl ester + H2O => N-Acetyl-O-acetyl-3-nitro-L-tyrosine + Methanol; rate law Michaelis-Menten; pH 7.8, 25 °C; kcat/Km(N-Acetyl-O-acetyl-3-nitro-L-tyrosine methyl ester) 1.1e+04 ± 500 M^-1 s^-1, Km(N-Acetyl-O-acetyl-3-nitro-L-tyrosine methyl ester) 0.00063 ± 3e-05 M, kcat 6.9 ± 0.1 s^-1
  H2O + N-Acetyl-O-acetyl-3-nitro-L-tyrosine methyl ester => N-Acetyl-O-acetyl-3-nitro-L-tyrosine + Methanol; rate law Michaelis-Menten; pH 6.5, 25 °C; kcat/Km(N-Acetyl-O-acetyl-3-nitro-L-tyrosine methyl ester) 2300 ± 60 M^-1 s^-1, kcat 0.9 ± 0 s^-1, Km(N-Acetyl-O-acetyl-3-nitro-L-tyrosine methyl ester) 0.00039 ± 1e-05 M
Bacillus licheniformis: subtilisin (EC 3.4.21.62).
  N-Acetyl-O-acetyl-3-nitro-L-tyrosine methyl ester + H2O => Methanol + N-Acetyl-O-acetyl-3-nitro-L-tyrosine; rate law Michaelis-Menten; pH 7.8, 25 °C; Km(N-Acetyl-O-acetyl-3-nitro-L-tyrosine methyl ester) 0.0061 ± 0.0002 M, kcat/Km(N-Acetyl-O-acetyl-3-nitro-L-tyrosine methyl ester) 2.7e+04 ± 900 M^-1 s^-1, kcat 163 ± 4 s^-1
Bacillus licheniformis: subtilisin (EC 3.4.21.62), subC (P00780). Source: Kinetic specificities of BPN' and Carlsberg subtilisins. Mapping the aromatic binding site (PMID 102640).
  H2O + N-Acetyl-O-acetyl-3-nitro-L-tyrosine methyl ester => N-Acetyl-O-acetyl-3-nitro-L-tyrosine + Methanol; rate law Michaelis-Menten; pH 6.5, 25 °C; Km(N-Acetyl-O-acetyl-3-nitro-L-tyrosine methyl ester) 0.0227 ± 0.0026 M, kcat/Km(N-Acetyl-O-acetyl-3-nitro-L-tyrosine methyl ester) 2900 ± 500 M^-1 s^-1, kcat 66 ± 7 s^-1